Organism: Homo sapiens

Receptors in cell-cell communication lists:
- CALM1 (Calmodulin-1): listed by NicheNet v1; predicted
- EGFR (Epidermal growth factor receptor): listed by NicheNet v1; predicted
- PRNP (Alternative prion protein): listed by NicheNet v1; predicted
- PTK2B (Protein-tyrosine kinase 2-beta): listed by NicheNet v1; predicted

Ligand: MAPT
Protein name: Microtubule-associated protein tau